The Oligo(aryl-triazole) Anion Transporter (OAT-AT) Family (TC 2.B.28)

Transporter Classification Database family. Class 2: Electrochemical Potential-driven Transporters; subclass 2.B: Nonribosomally synthesized porters.

A series of oligo(aryl-triazole)s (compounds 1-8) have been synthesized, and they served as transmembrane anion transporters by only CH-Cl- interactions. By changing the lipophilicity and anion affinity of the compounds, efficient anion transport with remarkable Cl- vs. HCO3- selectivity has been achieved (Chen et al. 2016). It is not entirely clear if a carrier or channel mechanism is operative.